Organism: Citrullus lanatus (Watermelon) (Citrullus vulgaris)

Sub-pathway: L-cysteine from L-serine
Step 2 of 2: Cysteine synthase, UniProt Q43317, EC 2.5.1.47, 2.5.1.51, 4.2.1.50, 2.5.1.52
  O-acetyl-L-serine + hydrogen sulfide = L-cysteine + acetate [RHEA:14829] PMID:8280125, PMID:9013806
  pyrazole + O-acetyl-L-serine = 3-(pyrazol-1-yl)-L-alanine + acetate + H(+) [RHEA:13117] PMID:8280125, PMID:9013806
  pyrazole + L-serine = 3-(pyrazol-1-yl)-L-alanine + H2O [RHEA:24512] PMID:8280125, PMID:9013806
  3,4-dihydroxypyridine + O-acetyl-L-serine = 3-(3,4-dihydroxypyridin-1-yl)-L-alanine + acetate + H(+) [RHEA:12693] PMID:9013806
  Cofactors: pyridoxal 5'-phosphate
  Location: Cytoplasm

Pathway: L-cysteine biosynthesis (amino-acid biosynthesis) in Citrullus lanatus (Watermelon) (Citrullus vulgaris).
